Organism: Bradyrhizobium japonicum USDA 110
Source: RegPrecise 3
Regulator type: Transcription factor
Regulation mode: activator (repressor)
Size: 24 genes in 6 operons
Method: comparative genomics reconstruction; positions are relative to the first gene's start codon

Regulated operons:
- nirA-nasB2. Site: CGTCTAAATTTTGGGCT at -202 (score 4). Genes: nirA (bll4571): Ferredoxin--nitrite reductase (EC 1.7.7.1); nasB2 (bll4570): Assimilatory nitrate reductase, large subunit (EC:1.7.99.4).
- urtA-urtB-urtC-urtD-urtE-ureD-ureA-ureB-blr1456-ureC. Sites: TGCTCAATAAATGAACT at -111 (score 4.4); TGCACAAATCTTGAGCA at -67 (score 4.9). Genes: urtA (blr1448): Urea ABC transporter, substrate-binding component; urtB (blr1449): Urea ABC transporter, permease component 1; urtC (blr1450): Urea ABC transporter, permease component 2; urtD (blr1451): Urea ABC transporter, ATP-binding component 1; urtE (blr1452): Urea ABC transporter, ATP-binding component 2; ureD (blr1453): Urease accessory protein, UreD; ureA (blr1454): Urease, gamma subunit (EC 3.5.1.5); ureB (blr1455): Urease, beta subunit (EC 3.5.1.5); blr1456: Metal dependent phosphohydrolase; ureC (blr1457): Urease, alpha subunit (EC 3.5.1.5).
- glnB-glnA. Site: TGCCTATTTCGTAGTCT at -290 (score 3.6). Genes: glnB (blr4948): Nitrogen regulatory protein P-II; glnA (blr4949): Glutamine synthetase type I (EC 6.3.1.2).
- glnK-amtB. Site: TGCCCTCATTTTGAGCA at -180 (score 4.1). Genes: glnK (blr0612): Nitrogen regulatory protein P-II; amtB (blr0613): Ammonium transporter.
- dppA-dppB-dppC-dppDE. Site: CGATGAAATTTTGAGCA at -190 (score 4.5). Genes: dppA (blr1036): Dipeptide ABC transporter, substrate-binding component; dppB (blr1037): Dipeptide ABC transporter, permease component 1; dppC (blr1038): Dipeptide ABC transporter, permease component 2; dppDE (blr1039): Dipeptide ABC transporter, ATP-binding component.
- narK-hmp-nasB-nasA. Site: AGCTCAATCCTTGTGCG at -292 (score 3.9). Genes: narK (blr2806): Nitrate/nitrite antiporter; hmp (blr2807): Nitric oxide dioxygenase; nasB (blr2808): Assimilatory nitrate reductase, small subunit (EC:1.7.99.4); nasA (blr2809): Assimilatory nitrate reductase, large subunit (EC:1.7.99.4).

Regulon: NtrC regulon
Biological process: Nitrogen assimilation
Effector: Phosphorylated NtrB, signal histidine kinase
Regulator family: Fis
Regulator locus tag: blr4488
Regulog: NtrC - Rhizobiales
